APH1B: pathway-derived functional interactions
Reactome functional interaction network. Organism: Homo sapiens.

- APH1B acts on [activation, catalysis] NOTCH1, NOTCH2, NOTCH3, NOTCH4, TRAF6.
- APH1B acts on [activation] CNTN1, CNTN6, CTNNB1, DLL1, DLL4, DNER, DTX1, FBXW11, SDC3, SORT1, ZNF274.
- APH1B acts on [catalysis] APP, CD44, CDH1, CDH3, EPHB1, EPHB2, EPHB3, EPHB4, EPHB6, ERBB4, ITGB3BP, LRP1, LRP1B, LRP2, LRP3, LRP4, LRP5, LRP6, NGF, NGFR, TGFBR3, YBX1.
- APH1B is functionally linked, without direction, to [same complex, shared input] NCSTN, PSEN1, PSEN2, PSENEN.
- APH1B is functionally linked, without direction, to [same complex] APH1A.